A Simplified Schematic Showing Some of the Known Anatomical and Functional Connections Between the Prefrontal Cortex (PFC), Ventral Tegmental Area (VTA), Basolateral Amygdala (BLA), and Nucleus Accumbens (NAcc)
Dopamine Modulation of Emotional Processing in Cortical and Subcortical Neural Circuits: Evidence for a Final Common Pathway in Schizophrenia?. Steven R. Laviolette. Schizophr Bull. 2007 Jul;33(4):971-981. PMC2632330, Fig. 1

A Simplified Schematic Showing Some of the Known Anatomical and Functional Connections Between the Prefrontal Cortex (PFC), Ventral Tegmental Area (VTA), Basolateral Amygdala (BLA), and Nucleus Accumbens (NAcc). Neurons within the BLA may serve as a primary integration center for emotional and/or motivational signals with incoming cortical sensory. However, PFC neuronal subpopulations also encode emotionally salient conditioned associations, and this process requires active BLA inputs., In addition, descending inhibitory influences from PFC to the BLA can strongly modulate both the acquisition of emotional learning in the amygdala and the extinction of learned conditioned associations. It is presently not known whether learned emotional associations and memories are first integrated within the amygdala and then transferred to higher cortical regions for long-term storage or if both regions may simultaneously encode these associations. Converging outputs from BLA, VTA, and PFC may integrate the behavioral output or motivated response selections mediated by the NAcc.
